Organism: Canis lupus familiaris
Source: CORUM 5.0

Subunits:
1. SEC11A
2. SEC11C
3. SPCS1
4. SPCS2
5. SPCS3

Complex: Signal peptidase complex